Caption: Inferred pathway of irinotecan. Small rectangles and ellipses are instances of continuants and molecular events, respectively. Large rectangles such as small intestine are the compartments. Molecular event and trigger, situator, and resultant were connected by solid lines. Each molecular event was connected by the shared continuants. For example, TR0000020 and TR0000002 in the small intestine were connected because they share the same instance of SN-38. This connection can be interpreted as that irinotecan is metabolized into SN-38 (TR0000020) and then SN-38 is transported to the intestinal lumen. (This figure was generated by our inference system.).
Paper: Drug interaction prediction using ontology-driven hypothetical assertion framework for pathway generation followed by numerical simulation. Takeshi Arikuma, et al. BMC Bioinformatics. 2008;9(Suppl 6):S11-S11. PMC2423434, F4
Pathway figure: Inferred pathway of irinotecan
